pyrimidine deoxyribonucleosides degradation

Organism: Escherichia coli K-12 MG1655
Source: EcoCyc 27.1

Reaction steps:
1. thymidine + phosphate <=> 2-deoxy-α-D-ribose 1-phosphate + thymine (EC 2.4.2.2, 2.4.2.4; THYM-PHOSPH-RXN)
   enzyme: thymidine phosphorylase, encoded by deoA (b4382); inhibited by thymine (noncompetitive), deoxyribose-1-phosphate (mixed), α-D-ribose-1-phosphate (competitive); Km phosphate 890 µM, thymidine 350 µM; evidence: experimental, PMID 4935199, 357904
   enzyme: thymidine phosphorylase, encoded by ppnP (b0391); evidence: experimental, PMID 27941785
2. H+ + H2O + 2'-deoxycytidine => 2'-deoxyuridine + ammonium (EC 3.5.4.5; CYTIDEAM-RXN)
   enzyme: deoxycytidine deaminase, encoded by cdd (b2143); cofactors: Zn2+; inhibited by 5-(chloromercuri)cytidine, 5-mercuriocytidine, 5-fluoropyrimidin-2-one-ribonucleoside (competitive), pyrimidin-2-one-ribonucleoside (competitive), mersalyl acid; Km 2'-deoxycytidine 58 µM; evidence: experimental, PMID 6386817, 4202859
3. 2'-deoxyuridine + phosphate <=> 2-deoxy-α-D-ribose 1-phosphate + uracil (EC 2.4.2.3, 2.4.2.2; URA-PHOSPH-RXN)
   enzyme: uracil phosphorylase, encoded by deoA (b4382). Note: Uracil phosphorylase was purified from E. coli E-26 (Iowa State College lab culture) and demonstrated to cleave uridine to uracil and pentose. [PMID 12997187]
   follows step 1

Genes (3): deoA, ppnP, cdd

Identifier: PWY-7181
Pathway class: Pyrimidine Deoxyribonucleosides Degradation
Part of: superpathway of pyrimidine deoxyribonucleosides degradation
Linked pathways: thymine -> thymine + oxygen + FMNH2 + NADH => (Z)-2-methylureidoacrylate + H2O + FMN + NAD+ + H+; uracil -> uracil degradation III; 2'-deoxycytidine -> transport; thymidine -> transport; 2-deoxy-α-D-ribose 1-phosphate -> 2-deoxy-α-D-ribose 1-phosphate degradation
